Possible Homo sapiens genes, matched automatically to the figure's text: MBTPS1

Caption: The figure depicts sphingolipid metabolites that participate in the early steps of sphingolipid biosynthesis. The pathway maps are overlaid by the fold changes in subclasses of sphingolipid metabolites between the control group and other groups by asterisks indicating the statistical significance on the right side (* = P<0.05, ** = P<0.01; n = 8). The content of each sphingolipid metabolite was determined as the mean of eight independent parallel samples.
Paper: Sphingolipids as New Biomarkers for Assessment of Delayed-Type Hypersensitivity and Response to Triptolide. Feng Qu, et al. PLoS One. 2012;7(12):e52454. PMC3530451, F4
Pathway figure: Sphingolipids as New Biomarkers for Assessment of Delayed-Type Hypersensitivity and Response to Triptolide
